Pathway: L-methionine biosynthesis via salvage pathway
Organism: Thermococcus kodakarensis (strain ATCC BAA-918 / JCM 12380 / KOD1) (Pyrococcus kodakaraensis (strain KOD1))

Class: Amino-acid biosynthesis

Sub-pathway: S-methyl-5-thio-alpha-D-ribose 1-phosphate from S-methyl-5'-thioadenosine (phosphorylase route)
Step 1 of 1: S-methyl-5'-thioadenosine phosphorylase, gene mtnP (TK1895), UniProt Q5JEQ6, EC 2.4.2.28
  S-methyl-5'-thioadenosine + phosphate = 5-(methylsulfanyl)-alpha-D-ribose 1-phosphate + adenine [RHEA:11852]
  adenosine + phosphate = alpha-D-ribose 1-phosphate + adenine [RHEA:27642] PMID:25822915
  Evidence for the pathway: by sequence model
